Galnt3, Runx2 mouse PMID:25107907
GO-CAM causal activity model. Organism: Mus musculus.
Gene products: Galnt3, Runx2

Steps, upstream to downstream:
1. activity of Runx2 [PMID 25107907]
   occurs in: chondrocyte [PMID 25107907]
   is causally upstream of or within step 2 (gene expression) [PMID 25107907]
2. gene expression
   input: Galnt3 [PMID 25107907]
3. activity of Galnt3 [PMID 25107907]
   occurs in: chondrocyte [PMID 25107907]
   is causally upstream of or within cell maturation [PMID 25107907]
4. activity of Galnt3 [PMID 25107907]
   occurs in: chondrocyte [PMID 25107907]
   is causally upstream of or within cell cycle [PMID 25107907]
5. activity of Galnt3 [PMID 25107907]
   occurs in: chondrocyte [PMID 25107907]
   is causally upstream of or within apoptotic process [PMID 25107907]
6. activity of Galnt3 [PMID 25107907]
   is causally upstream of or within multicellular organism growth [PMID 25107907]
7. activity of Galnt3 [PMID 25107907]
   is causally upstream of or within step 8 (gene expression) [PMID 25107907]
8. gene expression
   Increase of Mucin-typeO-Glycans and Reduction of Glycosaminoglycans
9. activity of Galnt3 [PMID 25107907]
   is causally upstream of or within endochondral ossification [PMID 25107907]
10. activity of Galnt3 [PMID 25107907]
   is causally upstream of or within limb development [PMID 25107907]
11. activity of Galnt3 [PMID 25107907]
   is causally upstream of or within chondrocyte development [PMID 25107907]
12. activity of Galnt3 [PMID 25107907]
   is causally upstream of or within polysaccharide metabolic process [PMID 25107907]
13. activity of Galnt3 [PMID 25107907]
   is causally upstream of or within step 14 (chondroitin sulfate proteoglycan biosynthetic process) [PMID 25107907]
14. chondroitin sulfate proteoglycan biosynthetic process
Other statements:
- Galnt3
- molecular_function
- multicellular organism growth